Organism: Homo sapiens
Source: CollecTRI2
Regulator class: other regulator or complex
Content: signed links from curated resources and from text mining of abstracts (ExTRI2); counts in brackets are statements of an increase or a decrease

Activated targets (5):
- ACTA2 (actin alpha 2, smooth muscle): GOA; PMID 20951801
- HEY2 (hes related family bHLH transcription factor with YRPW motif 2): GOA; PMID 20951801
- HEYL (hes related family bHLH transcription factor with YRPW motif like): GOA; PMID 20951801
- SNAI1 (snail family transcriptional repressor 1): GOA; PMID 20951801
- SNAI2 (snail family transcriptional repressor 2): GOA; PMID 20951801

Regulator: JAG1 (jagged canonical Notch ligand 1)
